Category: Symptomatic Myoclonic Epilepsy
Organism: Homo sapiens
Source: DisGeNet, disease

Members (8):
PMP22, POMC, RAPGEF2, SAMD12, SCN1A, SCN9A, STXBP1, TNRC6A